GALNT15: pathway-derived functional interactions
Reactome functional interaction network. Organism: Homo sapiens.

GALNT15 acts on [catalysis] MUC1, MUC12, MUC13, MUC15, MUC16, MUC17, MUC19, MUC2, MUC20, MUC21, MUC3A, MUC3B, MUC4, MUC5AC, MUC5B, MUC6, MUC7, MUCL1.